Pathway figure: This diagram illustrates the dual regulatory mechanisms by which tumor‐derived exosomal ncRNAs promote macrophage M2 polarization through the NF‐KB signaling pathway
Paper: Advances in Tumor‐Derived Exosomal Non‐Coding RNAs Regulating M2 Macrophage Polarization: Molecular Mechanisms and Signaling Pathway. Yifan Bian, et al. Cancer Med. 2025 Dec;14(23). PMC12685473, F2

Caption: This diagram illustrates the dual regulatory mechanisms by which tumor‐derived exosomal ncRNAs promote macrophage M2 polarization through the NF‐κB signaling pathway. After entering macrophages, these ncRNAs suppress HK2 expression (indicated by a red “X” symbol) to enhance oxidative phosphorylation, thereby providing energy for M2 polarization. (Note: HK2 typically inhibits oxidative phosphorylation in mitochondria, ultimately suppressing energy supply.) Concurrently, they synergistically activate the NF‐κB and STAT pathways to upregulate (represented by red dashed lines, denoting enhanced gene expression) M2‐associated markers (e.g., Arg1 and CD206) and immunosuppressive factors (e.g., PD‐L1 and TGF‐β), while inhibiting IKK‐mediated production of pro‐inflammatory cytokines (such as IL‐6 and TNF‐α). This coordinated regulation ultimately drives M2 polarization
